MNXR200713: D-mannose:Na+ symport

Reaction: aldehydo-D-mannose [side 1] + Na(+) [side 1] = aldehydo-D-mannose [side 2] + Na(+) [side 2]
Mass and charge balanced. Transport between compartments.
Compounds:
- aldehydo-D-mannose (MNXM1105806; chebi:37675), C6H12O6, charge 0, SMILES O=C[C@@H](O)[C@@H](O)[C@H](O)[C@H](O)CO
- Na(+) (MNXM27; chebi:29101), Na, charge 1, SMILES [Na+]

The same reaction in each source database:
- MetaCyc TRANS-RXN-493 (D-mannose:Na+ symport): D-mannose [outside] + Na+ [outside] => D-mannose [inside] + Na+ [inside]
